Curated lipid reactions of one Caenorhabditis elegans enzyme (SwissLipids):

- 1,2-diacyl-sn-glycero-3-phosphocholine + Ceramide (iso-d17:1(4E)) => 1,2-diacyl-sn-glycerol + Sphingomyelin (iso-d17:1(4E)) [RHEA:34608]

Together, these records describe sms-2 (Phosphatidylcholine:ceramide cholinephosphotransferase 2, Q20735), Caenorhabditis elegans.